NUB1 (negative regulator of ubiquitin like proteins 1)
Homo sapiens, PhosphoSitePlus regulatory sites

Protein type: Ubiquitin conjugating system
UniProt: Q9Y5A7

Modified sites with a known effect (2):
- S46 phosphorylation: KDLAKQYsDRLECCE | function: molecular association, regulation; activity, inhibited | protein binding: SNCA (induced) | PMID 31006160
- K159 ubiquitylation: KAMVLELkQSEEDAR | domain Ubiquitin_5 | function: neddylation | note: inhibits neddylation, modulates NYREN18 K159 ubiquitination | PMID 28099510
